MNXR190350: Fatty Acid Activation (C16Dc), Endoplasmatic Reticulum

Reaction: hexadecanedioyl-CoA + diphosphate + AMP = hexadecanedioate + ATP + CoA
Mass and charge balanced.
Compounds:
- hexadecanedioyl-CoA (MNXM1101299; chebi:77085), C37H59N7O19P3S, charge -5, SMILES CC(C)(COP(=O)([O-])OP(=O)([O-])OC[C@H]1O[C@@H](N2C=NC3=C2N=CN=C3N)[C@H](O)[C@@H]1OP(=O)([O-])[O-])[C@@H](O)C(=O)NCCC(=O)NCCSC(=O)CCCCCCCCCCCCCCC(=O)[O-]
- diphosphate (MNXM11; chebi:33019), HO7P2, charge -3, SMILES [H]OP(=O)([O-])OP(=O)([O-])[O-]
- AMP (MNXM728294; chebi:456215), C10H12N5O7P, charge -2, SMILES NC1=NC=NC2=C1N=CN2[C@@H]1O[C@H](COP(=O)([O-])[O-])[C@@H](O)[C@H]1O
- hexadecanedioate (MNXM11807; chebi:76276), C16H28O4, charge -2, SMILES O=C([O-])CCCCCCCCCCCCCCC(=O)[O-]
- ATP (MNXM3; chebi:30616), C10H12N5O13P3, charge -4, SMILES NC1=NC=NC2=C1N=CN2[C@@H]1O[C@H](COP(=O)([O-])OP(=O)([O-])OP(=O)([O-])[O-])[C@@H](O)[C@H]1O
- CoA (MNXM727276; chebi:57287), C21H32N7O16P3S, charge -4, SMILES CC(C)(COP(=O)([O-])OP(=O)([O-])OC[C@H]1O[C@@H](N2C=NC3=C2N=CN=C3N)[C@H](O)[C@@H]1OP(=O)([O-])[O-])[C@@H](O)C(=O)NCCC(=O)NCCS

The same reaction in each source database:
- BiGG FAOXC16DCr (Fatty Acid Activation (C16Dc), Endoplasmatic Reticulum): AMP C10H12N5O7P + Diphosphate + Hexadecanedioyl Coenzyme A = Coenzyme A + ATP C10H12N5O13P3 + Hexadecanediocacid
- Rhea 40295: hexadecanedioate + ATP + CoA = hexadecanedioyl-CoA + AMP + diphosphate
- VMH FAOXC16DCr: ATP + Coenzyme A + hexadecanediocacid => AMP + Diphosphate + hexadecanedioylcoa
